Reaction: H2O + 2-Hydroxy-6-oxo-7-methylocta-2,4-dienoate <-> 2-Hydroxy-2,4-pentadienoate + Isobutanoate (SABIO-RK)